One subsystem of OptFlux repository model iCyh755, a genome-scale metabolic model of an organism that the file does not name: 1 reaction and 2 genes.
The model file names no subsystems; reactions are grouped by the subsystem or pathway that their identifiers have in BiGG, VMH, KEGG or MetaCyc, so a group may be only a fragment of its pathway.

1. Succinate:(acceptor) oxidoreductase, EC 1.3.99.1
   FAD + Succinate -> FADH2 + Fumarate  (cytosol)
   Genes: Cyan8802_0404 and Cyan8802_1882

Genes: Cyan8802_0404, Cyan8802_1882

Subsystem: Carbon fixation pathways in prokaryotes